Kinetic measurements of one enzymatic reaction
Escherichia coli: erythrose-4-phosphate dehydrogenase (EC 1.2.1.72), epd (P0A9B6). Source: Comparative enzymatic properties of GapB-encoded erythrose-4-phosphate dehydrogenase of Escherichia coli and phosphorylating glyceraldehyde-3-phosphate dehydrogenase (PMID 9182530).
  forward direction; rate law Michaelis-Menten; recombinant; pH 8.9, 25 °C; Km(D-Erythrose 4-phosphate) 0.00051 ± 9e-05 M, kcat 20 ± 1 s^-1
  forward direction; rate law Michaelis-Menten; recombinant; pH 8.9, 25 °C; kcat 20 ± 1 s^-1, Km(NAD+) 0.0008 ± 0.0002 M
  forward direction
Geobacillus stearothermophilus: erythrose-4-phosphate dehydrogenase (EC 1.2.1.72), gap (P00362). Source: Comparative enzymatic properties of GapB-encoded erythrose-4-phosphate dehydrogenase of Escherichia coli and phosphorylating glyceraldehyde-3-phosphate dehydrogenase (PMID 9182530).
  forward direction; rate law Michaelis-Menten; pH 8.9, 25 °C; Km(D-Erythrose 4-phosphate) 0.0033 ± 0.0011 M, kcat 0.1 ± 0.02 s^-1
  forward direction; rate law Michaelis-Menten; pH 8.9, 25 °C; kcat 0.1 ± 0.02 s^-1, Km(NAD+) 8e-05 ± 2e-05 M

Reaction: NAD+ + H2O + D-Erythrose 4-phosphate <-> NADH + H+ + 4-Phospho-D-erythronate (SABIO-RK)